Ahcy (MGI:MGI:87968)
GO-CAM causal activity model. Organism: Mus musculus.

Annotated activities:
- Ahcy has adenosylhomocysteinase activity [PMID 12023972]
- Ahcy has copper ion binding [PMID 8419320]
- Ahcy has identical protein binding; input Ahcy [PMID 8419320]
- Ahcy acts causally upstream of or within S-methylmethionine cycle [PMID 12023972]
Other statements:
- Ahcy (located in cytosol (part of liver)) [PMID 8419320]